Identification of Small Molecule Activators of BMP Signaling
Identification of Small Molecule Activators of BMP Signaling. Karen Vrijens, et al. PLoS One. 2013;8(3):e59045. PMC3602516, F1

BMP canonical signaling is transduced by two type I (BMPR-IA and BMPR-IB) and two type II transmembrane serine/threonine kinase receptors, BMPR-II. BMPs bind to the heteromeric complex of type I and type II receptors. Subsequently, the type II receptor phosphorylates the type I receptor, which in turn facilitates phosphorylation of Smad1, 5 (R-Smads). R-Smads directly interact with the activated type I receptor and are released upon phosphorylation. Following release from the receptor complex, R-Smads complex with co-Smad 4 and translocate into the nucleus to modulate the transcription of target genes, including Id1 and Id2. Several natural extracellular proteins including Noggin and Chordin and the inhibitory Smads, Smad6 and Smad7, antagonize the BMP pathway. The small molecule dorsomorphin inhibits phosphorylation of Smads1, 5. Figure adapted from .

Candidate Homo sapiens genes, from OCR of the figure and alias matching: BMP2, SMAD5, SMAD1, SMAD6, SMAD7, SMAD4, ID1
